Automatic matches of the figure's words to Homo sapiens gene names (unchecked): HIF1A, TERT, ARNT, GPI, LOXL2, FGF2, HGF, FECH, ALDOC

Caption: Correlation and pathway analysis of overlapping PSMG3-associated genes. (A) Venn diagram showing the overlap of differentially expressed genes (DEGs) among TCGA-BRCA, METABRIC, and TNBC, identifying a shared core gene set. (B) MetaCore pathway enrichment of shared genes. The top 10 significantly enriched pathways are ranked by -log(p), with HIF-1 target transcription as the leading signal. (C) MetaCore network map of HIF-1 signaling, highlighting interconnected genes and regulatory modules involved in hypoxia responses, apoptosis/survival, metabolic rewiring, and angiogenesis across breast cancer subsets
Paper: Proteasome Assembly Chaperone 3 Defines Metabolic-Immune Programs and Poor Prognosis in Breast Cancer via Multi-Omics Approaches. Sachin Kumar, et al. J Cancer. 2026;17(3). PMC13003543, F6
Pathway figure: Correlation and pathway analysis of overlapping PSMG3-associated genes
